12-Methyltetradecanoic acid (cpd16466) in ModelSEED biochemistry

formula C15H29O2, charge -1, mass 241.0; SMILES CC[C@H](C)CCCCCCCCCCC(=O)[O-]; InChIKey XKLJLHAPJBUBNL-AWEZNQCLSA-M

Synonyms: (12S)-12-methyltetradecanoate; (12S)-12-methyltetradecanoic acid; 12-methyltetradecanoate; anteiso-15:0

KEGG C16665; MetaCyc CPD-9917

Formed in:
- Staphyloxanthin => Glycosyl-4,4'-diaponeurosporenoate + 12-Methyltetradecanoic acid (rxn11685, EC 2.3.1.-)
- H2O + a (12S)-12-methyltetradecanoyl-[acp] <=> H+ + ACP + 12-Methyltetradecanoic acid (rxn57898)